# ANXA1, annexin A1 (Homo sapiens)

Lipid-related gene in the LIPID MAPS Proteome Database (LMP000333). Gene ID 301. UniProt P04083.

Synonyms: ANX1; LPC1
Map Location: 9q21.13
Summary: Annexin I belongs to a family of Ca(2+)-dependent phospholipid binding proteins which have a molecular weight of approximately 35,000 to 40,000 and are preferentially located on the cytosolic face of the plasma membrane. Annexin I protein has an apparent relative molecular mass of 40 kDa, with phospholipase A2 inhibitory activity. Since phospholipase A2 is required for the biosynthesis of the potent mediators of inflammation, prostaglandins and leukotrienes, annexin I may have potential anti-inflammatory activity. [provided by RefSeq, Jul 2008]
Function: Calcium/phospholipid-binding protein which promotes membrane fusion and is involved in exocytosis. This protein regulates phospholipase A2 activity. It seems to bind from two to four calcium ions with high affinity.
Ptm: Phosphorylated by protein kinase C, epidermal growth factor receptor/kinase and TRPM7. Phosphorylation results in loss of the inhibitory activity. {ECO
Similarity: Belongs to the annexin family.
Similarity: Contains 4 annexin repeats.
Subcellular Location: Nucleus . Cytoplasm {ECO
Subunit: Homodimer in placenta (20%); linked by transglutamylation. Interacts with DYSF (By similarity).
GO function: calcium ion binding (TAS); calcium-dependent phospholipid binding (IDA); calcium-dependent protein binding (IPI); phospholipase A2 inhibitor activity (IDA); phospholipid binding (TAS); protein binding, bridging (IDA); receptor binding (TAS); structural molecule activity (IDA)
GO process: alpha-beta T cell differentiation (ISS); arachidonic acid secretion (IEA); cell surface receptor signaling pathway (TAS); cellular component movement (TAS); cellular response to glucocorticoid stimulus (IDA); cellular response to hydrogen peroxide (IEA); endocrine pancreas development (IEA); estrous cycle phase (IEA); gliogenesis (IEA); hepatocyte differentiation (IEA); inflammatory response (TAS); insulin secretion (IEA); keratinocyte differentiation (IDA); negative regulation of acute inflammatory response (IEA); negative regulation of apoptotic process (TAS); negative regulation of catalytic activity (IDA); negative regulation of interleukin-8 secretion (IMP); neutrophil clearance (IMP); neutrophil homeostasis (IMP); peptide cross-linking (IDA); positive regulation of G1/S transition of mitotic cell cycle (IEA); positive regulation of neutrophil apoptotic process (IEA); positive regulation of prostaglandin biosynthetic process (IEA); positive regulation of vesicle fusion (IDA); regulation of cell proliferation (IEA); response to X-ray (IEA); response to drug (IEA); response to estradiol (IEA); response to interleukin-1 (IEA); response to peptide hormone (IEA); signal transduction (TAS)
GO component: cell surface (IDA); cilium (IEA); cornified envelope (IDA); cytoplasm (TAS); endosome (IDA); extracellular region (TAS); extracellular space (IDA); extracellular vesicular exosome (IDA); focal adhesion (IDA); mitochondrial membrane (IEA); nucleus (IDA); plasma membrane (IDA); protein complex (IEA); sarcolemma (IEA); vesicle (IDA)
Domains: Annexin; Annexin repeat, conserved site; Annexin, type I; Annexin_repeat